# Juvenile hormone biosynthesis, insects, farnesyl-PP => juvenile hormone III
KEGG module M01047
Class: Pathway modules > Biosynthesis of other secondary metabolites > Biosynthesis of other compounds

## Reaction steps
1. trans,trans-Farnesyl diphosphate => (2E,6E)-Farnesol. trans,trans-Farnesyl diphosphate + 2 H2O <=> (2E,6E)-Farnesol + 2 Orthophosphate (R08144, EC 3.1.3.-); catalysed by farnesyl diphosphate phosphatase (FPPP, K21013).
2. (2E,6E)-Farnesol => 2-trans,6-trans-Farnesal. (2E,6E)-Farnesol + NADP+ <=> 2-trans,6-trans-Farnesal + NADPH + H+ (R03264, EC 1.1.1.216); catalysed by NADP+-dependent farnesol dehydrogenase (FOHSDR, K15890).
3. 2-trans,6-trans-Farnesal => Farnesoic acid. 2-trans,6-trans-Farnesal + NAD+ + H2O <=> Farnesoic acid + NADH + H+ (R08146, EC 1.2.1.3); catalysed by aldehyde dehydrogenase (NAD+) (ALDH, K00128). Genes: human ALDH2, ALDH1B1, ALDH3A2; budding yeast ALD5, HFD1, ALD3, ALD2, ALD4, ALD6; Arabidopsis ALDH2B7, ALDH3H1, ALDH2B4, ALDH22A1, ALDH3I1, ALDH3F1.
4. Farnesoic acid => Methyl farnesoate. Farnesoic acid + S-Adenosyl-L-methionine <=> Methyl farnesoate + S-Adenosyl-L-homocysteine (R08147, EC 2.1.1.325); catalysed by juvenile hormone-III synthase (JHAMT, K10718).
5. Methyl farnesoate => Juvenile hormone III. Methyl farnesoate + [Reduced NADPH---hemoprotein reductase] + Oxygen <=> Juvenile hormone III + [Oxidized NADPH---hemoprotein reductase] + H2O (R08148, EC 1.14.14.127); catalysed by methyl farnesoate epoxidase / farnesoate epoxidase (CYP15A1_C1, K14937).
6. From the product of step 3: Farnesoic acid => Juvenile hormone III acid. Farnesoic acid + [Reduced NADPH---hemoprotein reductase] + Oxygen <=> Juvenile hormone III acid + [Oxidized NADPH---hemoprotein reductase] + H2O (R10925, EC 1.14.14.128, 1.14.13.203); catalysed by methyl farnesoate epoxidase / farnesoate epoxidase (CYP15A1_C1, K14937).
7. Juvenile hormone III acid => Juvenile hormone III. Juvenile hormone III acid + S-Adenosyl-L-methionine <=> Juvenile hormone III + S-Adenosyl-L-homocysteine (R08151, EC 2.1.1.325); catalysed by juvenile hormone-III synthase (JHAMT, K10718).

## Required orthologs, block by block
1. farnesyl diphosphate phosphatase (FPPP, K21013)
2. NADP+-dependent farnesol dehydrogenase (FOHSDR, K15890)
3. aldehyde dehydrogenase (NAD+) (ALDH, K00128)
4. juvenile hormone-III synthase (JHAMT, K10718)
5. methyl farnesoate epoxidase / farnesoate epoxidase (CYP15A1_C1, K14937)

## Logical definition
K21013 K15890 K00128 K10718 K14937

## Organisms with the complete set
  120 genomes: Animals 120
  Including Condylostylus longicornis, Hermetia illucens (black soldier fly), Anopheles arabiensis, Anopheles merus, Anopheles stephensi (Asian malaria mosquito), Anopheles maculipalpis

## Pathways
  Insect hormone biosynthesis (map00981)
  Metabolic pathways (map01100)

## References
  Belles X et al. The mevalonate pathway and the synthesis of juvenile hormone in insects. Annu Rev Entomol 50:181-99 (2005) doi:10.1146/annurev.ento.50.071803.130356
  Daimon T and Shinoda T. Function, diversity, and application of insect juvenile hormone epoxidases (CYP15). Biotechnol Appl Biochem 60:82-91 (2013) doi:10.1002/bab.1058
